EC 4.4.1.1: cystathionine gamma-lyase

Reaction catalysed:
- L,L-cystathionine + H2O = 2-oxobutanoate + L-cysteine + NH4(+)
Other names: cystathionase; cystathioninase; cysteine desulfhydrase; cystine desulfhydrase; gamma-cystathionase; homoserine deaminase; homoserine dehydratase
Comments:
- The enzyme cleaves a carbon-sulfur bond, releasing L-cysteine and an unstable enamine product that tautomerizes to an imine form, which undergoes a hydrolytic deamination to form 2-oxobutanoate and ammonia.
- The latter reaction, which can occur spontaneously, can also be catalyzed by EC 3.5.99.10.
- Also catalyzes the conversion of L-homoserine to 2-oxobutanoate and ammonia, of L-cystine to thiocysteine, pyruvate and ammonia, and of L-cysteine to pyruvate, hydrogen sulfide and ammonia.
- Formerly EC 4.2.1.15.
Class: Lyases (EC 4.-.-.-) > Carbon-sulfur lyases (EC 4.4.-.-) > Carbon-sulfur lyases (EC 4.4.1.-)
Rhea reactions: L,L-cystathionine + H2O = 2-oxobutanoate + L-cysteine + NH4(+) (RHEA:14005); L-homoserine = 2-oxobutanoate + NH4(+) (RHEA:24923); L-cysteine + H2O = hydrogen sulfide + pyruvate + NH4(+) + H(+) (RHEA:24931)
Cofactors recorded on its proteins: pyridoxal 5'-phosphate (14)
Pathways recorded on its proteins:
- Amino-acid biosynthesis; L-cysteine biosynthesis; L-cysteine from L-homocysteine and L-serine (10)
- Amino-acid biosynthesis; L-cysteine biosynthesis; L-cysteine from L-serine (1)

Swiss-Prot proteins (14 in 14 organisms):
- Arabidopsis thaliana (Mouse-ear cress): DES1 (F4K5T2)
- Bacillus subtilis (strain 168): mccB (O05394)
- Bos taurus (Bovine): CTH (Q58DW2)
- Caenorhabditis elegans: cth-2 (P55216)
- Dictyostelium discoideum (Social amoeba): cysA (Q55DV9)
- Homo sapiens (Human): CTH (P32929)
- Macaca fascicularis (Crab-eating macaque) (Cynomolgus monkey): CTH (Q60HG7)
- Mus musculus (Mouse): Cth (Q8VCN5)
- Mycobacterium tuberculosis (strain ATCC 25177 / H37Ra): cds1 (A5U908)
- Mycobacterium tuberculosis (strain ATCC 25618 / H37Rv): cds1 (O69652)
- Rattus norvegicus (Rat): Cth (P18757)
- Saccharomyces cerevisiae (strain ATCC 204508 / S288c) (Baker's yeast): CYS3 (P31373)
- Streptomyces coelicolor (strain ATCC BAA-471 / A3(2) / M145): cysA (Q59829)
- Sus scrofa (Pig): CTH (Q19QT7)
